Organism: Bacillus velezensis (strain DSM 23117 / BGSC 10A6 / LMG 26770 / FZB42) (Bacillus amyloliquefaciens subsp. plantarum)

Member: 7-cyano-7-deazaguanine synthase, gene queC (RBAM_013490), UniProt A7Z3Y6, EC 6.3.4.20
  7-carboxy-7-carbaguanine + NH4(+) + 2 ATP => 7-cyano-7-carbaguanine + 2 AMP + 2 diphosphate + 2 H(+) [RHEA:27982]
  7-carboxy-7-carbaguanine + ATP + H(+) => 7-carboxyadenylyl-7-carbaguanine + diphosphate [RHEA:85175]
  7-carboxyadenylyl-7-carbaguanine + NH4(+) => 7-amido-7-carbaguanine + AMP + 2 H(+) [RHEA:85179]
  7-amido-7-carbaguanine + ATP => 7-iminomethyladenylyl-7-carbaguanine + diphosphate [RHEA:85183]
  7-iminomethyladenylyl-7-carbaguanine => 7-cyano-7-carbaguanine + AMP + H(+) [RHEA:85187]
  Cofactors: Zn(2+)
  Evidence for the pathway: by sequence model

Pathway: 7-cyano-7-deazaguanine biosynthesis (purine metabolism) in Bacillus velezensis (strain DSM 23117 / BGSC 10A6 / LMG 26770 / FZB42) (Bacillus amyloliquefaciens subsp. plantarum).
